(2S)-2-nitrosobutanedioate (cpd39623) in ModelSEED biochemistry

formula C4H3NO5, charge -2; SMILES O=N[C@@H](CC(=O)[O-])C(=O)[O-]; InChIKey UPITYFJYCRTREW-REOHCLBHSA-L

MetaCyc CPD-24766; ChEBI 180681

Formed in:
- N,N-dihydroxy-L-aspartate => H2O + (2S)-2-nitrosobutanedioate (rxn56649)
Consumed in:
- NADPH + O2 + (2S)-2-nitrosobutanedioate => H2O + NADP + 2-nitrobutanedioate (rxn56651)
- NADPH + O2 + (2S)-2-nitrosobutanedioate => H2O + NADP + 2-nitrobutanedioate (rxn59739)